Text mining of the figure suggests these Homo sapiens genes: CUL3, BTBD10, KCTD20, KCTD12, GSK3B, CTNNB1, KCTD1, APC, KCTD10, TNFAIP1, NOTCH1
Text mining of the figure suggests these Mus musculus genes: Cul3, Btbd10, Kctd20, Kctd12, Ctnnb1, Kctd1, Apc, Kctd10, Tnfaip1, Notch1

Caption: Schematic representation of the role of KCTDs in modulation of potentially tumorigenetic pathways. a: PI3K/AKT pathway. The activation of the GPCR receptor leads to the dissociation of the heterotrimer G into Gα and Gβγ. Subsequently, Gβγ activates PI3K that phosphorylates AKT. KCTD5 and KCTD12 negatively regulate the AKT pathway by triggering proteolysis of Gβγ heterodimer and inhibiting the phosphorylation of AKT, respectively. KCTD20 and BTBD10 suppress the PP2A-mediated dephosphorylation of AKT, acting as positive regulators of the pathway. b: WNT pathway. In the absence of Wnt ligand, β-catenin is degraded through the “destruction complex” (composed of CK1, axin, GSK-3β and APC), which phosphorylates β-catenin for ubiquitin-mediated proteasomal degradation. KCTD1 negatively regulates Wnt signalling by Enhancing β-catenin degradation. c: NF-κB pathway. Binding of inflammatory cytokines to TLR leads to the activation of the IKK complex, which phosphorylates IκBα. IκBα phosphorylation induces its ubiquitination and degradation by the proteasome, leading to nuclear translocation of the NF-κB transcriptional complex. TNFAIP1 interacts with KCTD10 inducing its degradation and inhibits the transcriptional activity of NF-κB. d: Notch pathway. KCT10 interacts with Cullin3 and the intracellular domain of Notch1, mediating Notch1 ubiquitination and proteolytic degradation
Paper: The emerging role of the KCTD proteins in cancer. Annapaola Angrisani, et al. Cell Commun Signal. 2021;19:56. PMC8127222, F2
Pathway figure: Emerging role of the KCTD proteins in cancer
